# carbendazim hydrolysing esterase
KEGG ortholog K27193
Symbol: mheI
EC: 3.1.1.122

## Functional classification
  KEGG Orthology (KO) > Not Included in Pathway or Brite > Unclassified: metabolism > Enzymes with EC numbers
  Enzymes > 3. Hydrolases > 3.1  Acting on ester bonds > 3.1.1  Carboxylic-ester hydrolases > 3.1.1.122  carbendazim hydrolysing esterase

## Cross-references
  COG: COG0596

## References
  Pandey G et al. Cloning and biochemical characterization of a novel carbendazim (methyl-1H-benzimidazol-2-ylcarbamate)-hydrolyzing esterase from the newly isolated Nocardioides sp. strain SG-4G and its potential for use in enzymatic bioremediation. Appl Environ Microbiol 76:2940-5 (2010) PMID:20228105
